# Primary amine oxidase (tynA, b1386, UniProt P46883); also called 2-phenylethylamine oxidase, Copper amine oxidase, Tyramine oxidase

Organism: Escherichia coli K-12 MG1655
EC: 1.4.3.21
Location: Periplasm
General function: Involved in copper ion binding
Specific function: The enzyme prefers aromatic over aliphatic amines

## Reactions
1,3-Diaminopropane + Oxygen + Water <=> 3-Aminopropionaldehyde + Ammonia + Hydrogen peroxide
Primary amine + Water + Oxygen <=> Aldehyde + Ammonia + Hydrogen peroxide
RCH(2)NH(2) + Water + Oxygen => RCHO + Ammonia + Hydrogen peroxide

## Metabolites
3,4-Dihydroxyphenylacetaldehyde; 3-Aminopropionaldehyde; 4-Hydroxyphenylacetaldehyde; Aminoacetone; Ammonia; Ammonium; Cadaverine; Dopamine; Formaldehyde; Hydrogen ion; Hydrogen peroxide; Oxygen; Phenylacetaldehyde; Phenylethylamine; Pyruvaldehyde; Tyramine; Water

## Gene Ontology
Function: binding; catalytic activity; cation binding; cofactor binding; copper ion binding; ion binding; metal ion binding; oxidoreductase activity; oxidoreductase activity, acting on the CH-NH2 group of donors; oxidoreductase activity, acting on the CH-NH2 group of donors, oxygen as acceptor; primary amine oxidase activity; quinone binding; transition metal ion binding
Process: amine metabolic process; metabolic process; nitrogen compound metabolic process; oxidation reduction

## References
PMID 9097039, PMID 9278503, PMID 9748275, PMID 9109378, PMID 9043126, PMID 16738553, PMID 10387067, PMID 8591028, PMID 8647101, PMID 10576737, PMID 9048544, PMID 8631685